acetone degradation II (to acetoacetate) (MetaCyc pathway; reactions matched in BKMS-react)

1. propan-2-ol + NADP+ = acetone + NADPH + H+
   enzyme: alcohol dehydrogenase (EC 1.1.1.1) [Homo sapiens ADH1A, ADH1B, ADH1C, ADH6, ADH7, ADH5; Mus musculus Adh1, Adh7, Adh5; Saccharomyces cerevisiae S288C ADH1, ADH2, ADH3, ADH4, ADH5, SFA1; Escherichia coli K-12 yiaY, adhE, adhP, eutG, frmA; Arabidopsis thaliana ADH1, At1g22430, At1g22440, At1g32780, At1g64710, At4g22110, At5g24760, At5g42250, ADH2]; glycerol 2-dehydrogenase (NADP+) (EC 1.1.1.156) [Saccharomyces cerevisiae S288C GCY1]; carbonyl reductase (NADPH) (EC 1.1.1.184) [Homo sapiens CBR1, CBR3, DHRS4; Mus musculus Cbr1, Cbr2, Cbr3, Dhrs4]; alcohol dehydrogenase (NADP+) (EC 1.1.1.2) [Homo sapiens AKR1A1, AKR7A3; Mus musculus Akr1a1; Saccharomyces cerevisiae S288C ADH6, ADH7, YPR1; Escherichia coli K-12 ahr, dkgA, dkgB, gpr, yahK, yeaE, yqhD]; (R,R)-butanediol dehydrogenase (EC 1.1.1.4) [Homo sapiens SORD; Saccharomyces cerevisiae S288C BDH1; Bacillus subtilis subsp. subtilis str. 168 bdhA]; alcohol dehydrogenase [NAD(P)+] (EC 1.1.1.71) [Homo sapiens CBR1; Mus musculus Cbr1]; isopropanol dehydrogenase (NADP+) (EC 1.1.1.80); (R)-specific secondary alcohol dehydrogenase (NADH) (EC 1.1.1.B4)
   note: natural substrates
   ids: KEGG R01550; MetaCyc ISOPROPANOL-DEHYDROGENASE-NADP+-RXN; SABIO-RK 1709; BRENDA BR29340
2. Acetone + HCO3- + 2 ATP + 3 H2O <=> Acetoacetate + 2 AMP + 4 Orthophosphate
   enzyme: acetone carboxylase (EC 6.4.1.6)
   note: natural substrates
   ids: KEGG R05735; MetaCyc 6.4.1.6-RXN
Gene names in square brackets are Swiss-Prot proteins with that EC number.